Organism: Ruegeria pomeroyi (strain ATCC 700808 / DSM 15171 / DSS-3) (Silicibacter pomeroyi)

Sub-pathway: O-acetyl-L-homoserine from L-homoserine
Step 1 of 1: Homoserine O-acetyltransferase, gene metAA (SPO1729), UniProt Q5LSN6, EC 2.3.1.31
  L-homoserine + acetyl-CoA = O-acetyl-L-homoserine + CoA [RHEA:13701] PMID:28581482
  Location: Cytoplasm
  Function: Transfers an acetyl group from acetyl-CoA to L-homoserine, forming acetyl-L-homoserine.
  Evidence for the pathway: by sequence model

Pathway: L-methionine biosynthesis via de novo pathway (amino-acid biosynthesis) in Ruegeria pomeroyi (strain ATCC 700808 / DSM 15171 / DSS-3) (Silicibacter pomeroyi).
